Candidate Homo sapiens genes, from OCR of the figure and alias matching: PPP3CA, RYR2, TP63, TGFBR1, MDM2, TP73, GLMN, RYR1, TP53BP1, PPP3R1, SMAD7, TP53BP2, MDM4, SMAD6, MYB, SIN3A, FKBP1A, TP53, MTOR, COP1, EBP, ACVR1B

Caption: Network-Based Co-Expression Mapping of TP53 and FKBP1A in Stage III Colorectal Cancer Plasma Proteomics(A–D) A co-expression-based interaction network centered on TP53 was constructed using GeneMANIA to explore functional associations in the Stage III colorectal cancer (CRC) plasma proteome. Node size represents interaction connectivity, and edge thickness indicates confidence based on integrated genomic and transcriptomic datasets. FKBP1A emerged as a key node co-expressed with TP53, yet lacking evidence of direct interaction through curated physical, genetic, or pathway associations. Core regulators of the TP53 axis—including MDM2, MDM4, TP63, TP73, and members of the SMAD family—were also mapped, illustrating the broader signaling context. The observed TP53–FKBP1A co-expression, in the absence of canonical interactions, suggests a condition-dependent or context-specific regulatory link detectable through liquid biopsy–based proteomics. This network supports the potential of FKBP1A as a circulating modulator of TP53-linked apoptotic and immune pathways, relevant to tumor–immune dynamics in advanced CRC
Paper: Mapping the stage-specific plasma p53 interactome reveals colorectal cancer progression signatures and therapeutic vulnerabilities. Raajesh Anand Natarajan, et al. J Liq Biopsy. 2025 Dec;10(NA). PMC12606009, F4
Pathway figure: Mapping the stage-specific plasma p53 interactome reveals colorectal cancer progression signatures and therapeutic vulnerabilities
